Possible Homo sapiens genes, matched automatically to the figure's text: CTNNB1, CASP3, CD44, STAT3

Caption: Summary of changes to the Wnt pathway as a result of AD + TS treatment.
Paper: Actinomycin D and Telmisartan Combination Targets Lung Cancer Stem Cells Through the Wnt/Beta Catenin Pathway. Ryan Green, et al. Sci Rep. 2019;9:18177. PMC6890794, F7
Pathway figure: Summary of changes to the Wnt pathway as a result of AD + TS treatment
